Reaction catalysed:
- Cleavage of 3-Asn-|-Gln-4, 4-Gln-|-His-5, 10-His-|-Leu-11, 14-Ala-|-Leu-15, and 16-Tyr-|-Leu-17 in insulin B chain

This is EC 3.4.24.51, ophiolysin.
Other names: Ophiophagus metalloendopeptidase
Class: Hydrolases (EC 3.-.-.-) > Acting on peptide bonds (peptidases) (EC 3.4.-.-) > Metalloendopeptidases (EC 3.4.24.-)
Comments:
- Endopeptidase from the venom of the king cobra (Ophiophagus hannah).
- Belongs to peptidase family M12B.
